5(6)-carboxy-2',7'-dichlorofluorescein
Rattus norvegicus, Comparative Toxicogenomics Database, MeSH C053897

Interactions in context:
- ABCC2 gene mutant form inhibits the reaction [ABCC2 protein results in increased transport of 5(6)-carboxy-2',7'-dichlorofluorescein] (PMID 24907646, 24907646)
- [ABCC2 gene mutant form results in increased expression of ABCC3 protein] which results in increased transport of 5(6)-carboxy-2',7'-dichlorofluorescein (PMID 24907646)
- ABCC2 protein affects the transport of 5(6)-carboxy-2',7'-dichlorofluorescein (PMID 21240898, 21341280)
- ABCC2 protein binds to and results in increased uptake of 5(6)-carboxy-2',7'-dichlorofluorescein (PMID 23562342)
- ABCC2 protein results in increased export of 5(6)-carboxy-2',7'-dichlorofluorescein (PMID 24909372)
- ABCC2 protein results in increased transport of 5(6)-carboxy-2',7'-dichlorofluorescein (PMID 24907646)
- Atorvastatin analog inhibits the reaction [ABCC2 protein binds to and results in increased uptake of 5(6)-carboxy-2',7'-dichlorofluorescein] (PMID 23562342)
- Fluvastatin analog inhibits the reaction [ABCC2 protein binds to and results in increased uptake of 5(6)-carboxy-2',7'-dichlorofluorescein] (PMID 23562342)
- Fluvastatin promotes the reaction [ABCC2 protein results in increased export of 5(6)-carboxy-2',7'-dichlorofluorescein] (PMID 24909372)
- Lovastatin analog inhibits the reaction [ABCC2 protein binds to and results in increased uptake of 5(6)-carboxy-2',7'-dichlorofluorescein] (PMID 23562342)
- pitavastatin analog inhibits the reaction [ABCC2 protein binds to and results in increased uptake of 5(6)-carboxy-2',7'-dichlorofluorescein] (PMID 23562342)
- Pravastatin analog inhibits the reaction [ABCC2 protein binds to and results in increased uptake of 5(6)-carboxy-2',7'-dichlorofluorescein] (PMID 23562342)
- Pravastatin promotes the reaction [ABCC2 protein results in increased export of 5(6)-carboxy-2',7'-dichlorofluorescein] (PMID 24909372)
- Rosuvastatin Calcium analog inhibits the reaction [ABCC2 protein binds to and results in increased uptake of 5(6)-carboxy-2',7'-dichlorofluorescein] (PMID 23562342)
- Rosuvastatin Calcium promotes the reaction [ABCC2 protein results in increased export of 5(6)-carboxy-2',7'-dichlorofluorescein] (PMID 24909372)
- Simvastatin analog inhibits the reaction [ABCC2 protein binds to and results in increased uptake of 5(6)-carboxy-2',7'-dichlorofluorescein] (PMID 23562342)

Effects on cell and tissue processes:
- [chrysophanic acid results in decreased bile acid and bile salt transport] which results in increased abundance of 5(6)-carboxy-2',7'-dichlorofluorescein, in Hepatocytes, Cells, Cultured (PMID 28161596)
- [chrysophanic acid results in decreased bile acid and bile salt transport] which results in increased abundance of 5(6)-carboxy-2',7'-dichlorofluorescein, in Bile (PMID 28161596)
- [Emodin results in decreased bile acid and bile salt transport] which results in increased abundance of 5(6)-carboxy-2',7'-dichlorofluorescein, in Hepatocytes, Cells, Cultured (PMID 28161596)
- [Emodin results in decreased bile acid and bile salt transport] which results in increased abundance of 5(6)-carboxy-2',7'-dichlorofluorescein, in Bile (PMID 28161596)
- [physcione results in decreased bile acid and bile salt transport] which results in increased abundance of 5(6)-carboxy-2',7'-dichlorofluorescein, in Hepatocytes, Cells, Cultured (PMID 28161596)
- [physcione results in decreased bile acid and bile salt transport] which results in increased abundance of 5(6)-carboxy-2',7'-dichlorofluorescein, in Bile (PMID 28161596)
- 5(6)-carboxy-2',7'-dichlorofluorescein results in increased methotrexate transport, in Intestines (PMID 27377006)
